# Procyanidin B5
KEGG compound C17640
Also called: Procyanidol B5

[Properties]
* Formula: C30H26O12
* Exact mass: 578.1424
* Mol weight: 578.52

[Classification]
* Lipids > PK  Polyketides > PK12 Flavonoids > PK1203 Proanthocyanidins

[Cross-references]
* CAS: 12798-57-1
* PubChem: 96023984
* KNApSAcK: C00009076
* NIKKAJI: J257.846H
